Organism: Salmonella choleraesuis (strain SC-B67)

Member: 7-cyano-7-deazaguanine synthase, gene queC (SCH_0497), UniProt Q57SA8, EC 6.3.4.20
  7-carboxy-7-carbaguanine + NH4(+) + 2 ATP => 7-cyano-7-carbaguanine + 2 AMP + 2 diphosphate + 2 H(+) [RHEA:27982]
  7-carboxy-7-carbaguanine + ATP + H(+) => 7-carboxyadenylyl-7-carbaguanine + diphosphate [RHEA:85175]
  7-carboxyadenylyl-7-carbaguanine + NH4(+) => 7-amido-7-carbaguanine + AMP + 2 H(+) [RHEA:85179]
  7-amido-7-carbaguanine + ATP => 7-iminomethyladenylyl-7-carbaguanine + diphosphate [RHEA:85183]
  7-iminomethyladenylyl-7-carbaguanine => 7-cyano-7-carbaguanine + AMP + H(+) [RHEA:85187]
  Cofactors: Zn(2+)
  Function: Catalyzes the ATP-dependent conversion of 7-carboxy-7-deazaguanine (CDG) to 7-cyano-7-deazaguanine (preQ(0)).
  Evidence for the pathway: by sequence model

Pathway: 7-cyano-7-deazaguanine biosynthesis (purine metabolism) in Salmonella choleraesuis (strain SC-B67).
